Organism: Homo sapiens
Source: HGNC, mainclass

Members (8):
CBX1, CBX2, CBX3, CBX4, CBX5, CBX6, CBX7, CBX8

Category: Chromobox family